FKBP14: innate immunity interactions
Curated in InnateDB. Organism: Homo sapiens.

FKBP14 interacts with ELAVL1 (physical association; FKBP14 rna). anti bait coimmunoprecipitation, epithelial cell, cervical cell line, PMID 19322201
FKBP14 physically interacts with SQSTM1 (physical interaction). pull down, epithelial cell, kidney cell line, PMID 14702098